MNXR164194: reaction in the MetaNetX namespace

Reaction: a holo-[PltL prolyl-carrier protein] + (L-Prolyl)adenylate = an L-prolyl-[PltL prolyl-carrier protein] + H(+) + AMP
Mass and charge balanced.
Compounds:
- a holo-[PltL prolyl-carrier protein] (MNXM1089766; metacycM:Holo-PltL), C14H25N3O8PS*2, charge -1, SMILES [*]N[C@@H](COP(=O)([O-])OCC(C)(C)[C@@H](O)C(=O)NCCC(=O)NCCS)C([*])=O
- (L-Prolyl)adenylate (MNXM814648; keggC:C20656), C15H21N6O8P, charge 0, SMILES NC1=NC=NC2=C1N=CN2[C@@H]1O[C@H](COP(=O)(O)OC(=O)[C@@H]2CCCN2)[C@@H](O)[C@H]1O
- an L-prolyl-[PltL prolyl-carrier protein] (MNXM1089805; metacycM:PltL-L-proline), C19H33N4O9PS*2, charge 0, SMILES [*]N[C@@H](COP(=O)([O-])OCC(C)(C)[C@@H](O)C(=O)NCCC(=O)NCCSC(=O)[C@@H]1CCC[NH2+]1)C([*])=O
- H(+) (MNXM1; mnx:PROTON), H, charge 1, SMILES [H+]
- AMP (MNXM728294; chebi:456215), C10H12N5O7P, charge -2, SMILES NC1=NC=NC2=C1N=CN2[C@@H]1O[C@H](COP(=O)([O-])[O-])[C@@H](O)[C@H]1O

The same reaction in each source database:
- MetaCyc RXN-19080: (L-prolyl)adenylate + a holo-[PltL prolyl-carrier protein] => an L-prolyl-[PltL prolyl-carrier protein] + AMP + H+
